# dimethyl sulfide,NADH:oxygen oxidoreductase
KEGG reaction R09786

[Equation]
Dimethyl sulfide + Oxygen + NADH + H+ <=> Methanethiol + Formaldehyde + NAD+ + H2O

[Compounds]
- H2O (C00001, H2O)
- NAD+ (C00003, C21H28N7O14P2)
- NADH (C00004, C21H29N7O14P2)
- Oxygen (C00007, O2)
- Formaldehyde (C00067, CH2O)
- H+ (C00080, H)
- Methanethiol (C00409, CH4S)
- Dimethyl sulfide (C00580, C2H6S)

[Substrate-product pairs]
- NAD+ / NADH (RC00001)
- Methanethiol / Dimethyl sulfide (RC02653)
- Formaldehyde / Dimethyl sulfide (RC02654)

[Pathways]
- Sulfur metabolism (map00920)
- Metabolic pathways (map01100)
- Microbial metabolism in diverse environments (map01120)

[Enzymes]
- dissimilatory dimethyl sulfide monooxygenase (EC 1.14.13.131)

[Orthologs]
- dimethyl-sulfide monooxygenase (dmoA, K16967)

[Cross-references]
- RHEA: 31358
